MetaCyc pathway: 3-hydroxypropanoate cycle

16 reactions in ModelSEED biochemistry, ordered through shared intermediates.

1. rxn00102 | carbonate hydro-lyase (carbon-dioxide-forming) | H+ + H2CO3 <=> H2O + CO2 | EC 4.2.1.1; dG'0 0.8 +/- 0.0 kcal/mol (Group contribution)
2. rxn02181 | 3-Hydroxypropionyl-CoA hydro-lyase | 3-Hydroxypropanoyl-CoA <=> H2O + Acrylyl-CoA | EC 4.2.1.116, 4.2.1.17; dG'0 0.7 +/- 0.5 kcal/mol (eQuilibrator)
3. rxn00668 | propanoyl-CoA:NADP+ 2-oxidoreductase | NADPH + H+ + Acrylyl-CoA => NADP + Propionyl-CoA | EC 1.3.1.-, 1.3.1.84
4. rxn01355 | Propanoyl-CoA:carbon-dioxide ligase (ADP-forming) | ATP + Propionyl-CoA + H2CO3 <=> ADP + Phosphate + H+ + D-methylmalonyl-CoA | EC 6.4.1.3; dG'0 1.0 +/- 2.8 kcal/mol (openTECR)
5. rxn01996 | Methylmalonyl-CoA epimerase | L-methylmalonyl-CoA <=> D-methylmalonyl-CoA | EC 5.1.99.1; dG'0 -0.0 +/- 0.0 kcal/mol (openTECR)
6. rxn16146 | 3-hydroxypropionate:CoA ligase (AMP-forming) | PPi + AMP + 3-Hydroxypropanoyl-CoA <=> ATP + CoA + Hydracrylic acid | EC 6.2.1.36
7. rxn16149 | 3-hydroxypropionate:NADP+ oxidoreductase | NADP + Hydracrylic acid <=> NADPH + H+ + 3-Oxopropanoate | EC 1.1.1.-, 1.1.1.298; dG'0 2.9 +/- 2.1 kcal/mol (dGPredictor)
8. rxn00532 | 3-oxopropanoate:NADP+ oxidoreductase (CoA-malonylating) | NADP + CoA + 3-Oxopropanoate <=> NADPH + H+ + Malonyl-CoA | EC 1.2.1.-, 1.2.1.18, 1.2.1.75
9. rxn47473 | unnamed reaction | (nothing) => L-methylmalonyl-CoA
10. rxn00602 | (R)-Methylmalonyl-CoA CoA-carbonylmutase | L-methylmalonyl-CoA <=> Succinyl-CoA | EC 5.4.99.2; dG'0 -1.8 +/- 0.1 kcal/mol (openTECR)
11. rxn00286 | succinyl-CoA:malate CoA-transferase | Succinyl-CoA + L-Malate <=> Succinate + Malyl-CoA | EC 2.8.3.-, 2.8.3.22; dG'0 -1.0 +/- 2.0 kcal/mol (dGPredictor)
12. rxn00331 | (3S)-3-carboxy-3-hydroxypropanoyl-CoA glyoxylate-lyase (acetyl-CoA-forming) | Malyl-CoA <=> Acetyl-CoA + Glyoxalate | EC 4.1.3.24; dG'0 3.5 +/- 0.0 kcal/mol (openTECR)
13. rxn26091 | RXN0-5055.c | Acetyl-CoA + Carboxybiotin-BCCP <=> Malonyl-CoA + BCCP-dimers | EC 6.4.1.2
14. rxn19235 | biotin-carboxyl-carrier-protein:carbon-dioxide ligase (ADP-forming) | ATP + H2CO3 + BCCP-dimers <=> ADP + Phosphate + H+ + Carboxybiotin-BCCP | EC 6.3.4.14
15. rxn46233 | unnamed reaction | ATP + H2CO3 + biotin-L-lysine-in-BCCP-dimers <=> ADP + Phosphate + H+ | EC 6.3.4.14
16. rxn46671 | unnamed reaction | Acetyl-CoA + carboxybiotin-L-lysine-in-BCCP-dimers <=> Malonyl-CoA + biotin-L-lysine-in-BCCP-dimers | EC 2.1.3.15

Classes: Autotrophic CO2 Fixation; CO2 Fixation; C1 Compound Utilization and Assimilation; Degradation/Utilization/Assimilation

Contained in: superpathway of the 3-hydroxypropanoate cycle

Contains: propanoyl CoA degradation I